Pathway: lipid IV(A) biosynthesis
Organism: Acinetobacter baumannii (strain ATCC 17978 / DSM 105126 / CIP 53.77 / LMG 1025 / NCDC KC755 / 5377)

Class: Glycolipid biosynthesis

Sub-pathway: lipid IV(A) from (3R)-3-hydroxytetradecanoyl-[acyl-carrier-protein] and UDP-N-acetyl-alpha-D-glucosamine
Step 2 of 6: UDP-3-O-acyl-N-acetylglucosamine deacetylase, gene lpxC (A1S_3330), UniProt A3M9X5, EC 3.5.1.108
  a UDP-3-O-[(3R)-3-hydroxyacyl]-N-acetyl-alpha-D-glucosamine + H2O = a UDP-3-O-[(3R)-3-hydroxyacyl]-alpha-D-glucosamine + acetate [RHEA:67816]
  Cofactors: Zn(2+)
  Function: Catalyzes the hydrolysis of UDP-3-O-myristoyl-N-acetylglucosamine to form UDP-3-O-myristoylglucosamine and acetate, the committed step in lipid A biosynthesis.
  Evidence for the pathway: by sequence model
